Effects of MFN2 mutation
Homo sapiens pathway, WikiPathways WP5443
Classified as: apoptotic cell death pathway; altered transport pathway; altered cellular autophagy

Mutation in mitofusin-2 (MFN2) and all the proteins that are consequently changed.

Interactions:
- Cardiolipins => Phosphatidic acids (catalysed by Phospholipase D)
- Phosphatidic acids -| ATP (PMID 27535796)
- ATP stimulates Decreased energy metabolism (PMID 22442078)
- ATP stimulates Ca²⁺ (PMID 22232700)
- ATP stimulates Na⁺ (PMID 22232700)
- Decreased energy metabolism -| KIF1B (PMID 17215403)
- KIF1B binds RAB3B:RAB3A complex (dashed line)
- RAB3B:RAB3A complex stimulates [Defective mitochondrial axonal transport]
- Ca²⁺ stimulates Axon degeneration
- Axon degeneration stimulates [Defective mitochondrial axonal transport]
- Na⁺ stimulates Axon degeneration
- MFN2 -| SYPL1 (PMID 27535796)
- MFN2 -| TUBB3 (PMID 27535796)
- MFN2 -| Phospholipase D (PMID 29068134)
- MFN2 -| MAP2 (PMID 27535796)
- MFN2 -| SNCA
- MFN2 -| ER-mitochondria tethering (PMID 30649465, 30590907)
- MFN2 -| TRAK1:RHOT1 complex (PMID 20335458)
- MFN2 -| (BAX, CASP8, CASP3, TP53) (PMID 27506976)
- MFN2 -| ATAT1 (PMID 36993604)
- MFN2 -| RABAC1:RAB7A complex (PMID 34602978)
- SYPL1 -| [Synaptogenesis]
- [Synaptogenesis] stimulates Low negative resting membrane potential
- TUBB3 -| [Synaptogenesis]
- MAP2 -| [Synaptogenesis]
- SNCA -| [Synaptogenesis]
- ER-mitochondria tethering -| ATP
- TRAK1:RHOT1 complex -> Kinesin (dashed line)
- Kinesin -> KIF1B (dashed line; PMID 34602978)
- (BAX, CASP8, CASP3, TP53) stimulates [Apoptosis]
- ATAT1 stimulates Axon degeneration
- RABAC1:RAB7A complex -> DYNC1H1:DYNC1I1:DYNC1LI2:DYNC2H1:DYNC2I1:DYNC2I2:DCTN1 complex (dashed line)
- DYNC1H1:DYNC1I1:DYNC1LI2:DYNC2H1:DYNC2I1:DYNC2I2:DCTN1 complex -| [Autophagy]
- DYNC1H1:DYNC1I1:DYNC1LI2:DYNC2H1:DYNC2I1:DYNC2I2:DCTN1 complex stimulates [Defective mitochondrial axonal transport]

Genes and proteins (24): TRAK1, DYNC1H1, RAB3B, RAB3A, BAX, DYNC1I1, RABAC1, KIF1B, CASP8, SNCA, DYNC1LI2, ATAT1, RAB7A, SYPL1, DYNC2H1, CASP3, DYNC2I1, RHOT1, MFN2, DYNC2I2, TUBB3, MAP2, TP53, DCTN1

Metabolites: Phospholipase D, ATP, Na⁺, Ca²⁺, Cardiolipins, Phosphatidic acids

Linked pathways: Defective mitochondrial axonal transport; Autophagy; Synaptogenesis; Apoptosis
Diagram labels: Mutated; Late endosome / lysosome; Accumulation; Binds; Synaptic vesicle; Retrogate transport
References:
- Fang D et al. (2016) Mfn2 is Required for Mitochondrial Development and Synapse Formation in Human Induced Pluripotent Stem Cells/hiPSC Derived Cortical Neurons. Sci Rep. PMID 27535796
- Larrea D et al. (2019) MFN2 mutations in Charcot-Marie-Tooth disease alter mitochondria-associated ER membrane function but do not impair bioenergetics. Hum Mol Genet. PMID 30649465
- Lee S et al. (2018) The Interface Between ER and Mitochondria: Molecular Compositions and Functions. Mol Cells. PMID 30590907
- Misko AL et al. (2012) Mitofusin2 mutations disrupt axonal mitochondrial positioning and promote axon degeneration. J Neurosci. PMID 22442078
- Kumar A et al. (2023) MFN2-dependent recruitment of ATAT1 coordinates mitochondria motility with alpha-tubulin acetylation and is disrupted in CMT2A. bioRxiv. PMID 36993604
- Zanfardino P et al. (2022) Torin1 restores proliferation rate in Charcot-Marie-Tooth disease type 2A cells harbouring MFN2 (mitofusin 2) mutation. Acta Myol. PMID 36793649
- Wang JT et al. (2012) Axon degeneration: molecular mechanisms of a self-destruction pathway. J Cell Biol. PMID 22232700
- Misko A et al. (2010) Mitofusin 2 is necessary for transport of axonal mitochondria and interacts with the Miro/Milton complex. J Neurosci. PMID 20335458
- Rizzo F et al. (2016) Selective mitochondrial depletion, apoptosis resistance, and increased mitophagy in human Charcot-Marie-Tooth 2A motor neurons. Hum Mol Genet. PMID 27506976
- Chandhok G et al. (2018) Structure, function, and regulation of mitofusin-2 in health and disease. Biol Rev Camb Philos Soc. PMID 29068134
- Mou Y et al. (2021) MFN2 Deficiency Impairs Mitochondrial Transport and Downregulates Motor Protein Expression in Human Spinal Motor Neurons. Front Mol Neurosci. PMID 34602978
- Baloh RH et al. (2007) Altered axonal mitochondrial transport in the pathogenesis of Charcot-Marie-Tooth disease from mitofusin 2 mutations. J Neurosci. PMID 17215403